PAK1: innate immunity interactions
Curated in InnateDB. Organism: Homo sapiens.

- PAK1 phosphorylates MYLK (phosphorylation reaction; PAK1 as enzyme, MYLK as enzyme target). protein kinase assay, PMID 10092231